CES1P1 (Homo sapiens): relations recorded in Comparative Toxicogenomics Database
Gene-to-gene relations here were derived automatically, often by joining two papers through a shared chemical. They need not mean that one gene acts on the other.

CES1P1 is affected by CGP 52608 [PMID 28238834]; N,N-diethyl-m-toluamide [PMID 28991164]; aristolochic acid A [PMID 33212167]; benzo[a]pyrene [PMID 27901495]; fipronil [PMID 28991164]; valproic acid [PMID 29154799].
CES1P1 is in a complex with RORA.